Pathway figure: Hedgehog signaling pathway in the development of intestinal metaplasia in the distal esophagus
Paper: Signaling Pathways in the Pathogenesis of Barrett’s Esophagus and Esophageal Adenocarcinoma. Ksenia Maslenkina, et al. Int J Mol Sci. 2023 Jun;24(11). PMC10253447, F2
Text mining of the figure suggests these Homo sapiens genes: SMAD4, DHH, IHH, BMP4, SHH, SMO, PTCH1, PTCH2, SMAD1, SMAD5, MUC2, CDX2, AGR2, FOXA2, SOX9, SUFU

Caption: Hedgehog signaling pathway in the development of intestinal metaplasia in the distal esophagus. Blue arrows indicate positive regulation. Red blunt lines indicate negative regulation
